Organism: Escherichia coli K-12 MG1655
EC: 2.7.1.23
Location: Cytoplasm
General function: Involved in NAD+ kinase activity
Specific function: Catalyzes the phosphorylation of NAD to NADP. Utilizes ATP and other nucleoside triphosphates as well as inorganic polyphosphate as a source of phosphorus

## Reactions
Adenosine triphosphate + NAD => ADP + NADP (PMID 22102590)

## Pathways
NAD phosphorylation and dephosphorylation (PW002081)

## Metabolites
Adenosine triphosphate; ADP; Hydrogen ion; NAD; NADP

## Gene Ontology
Function: catalytic activity; kinase activity; NAD+ kinase activity; transferase activity; transferase activity, transferring phosphorus-containing groups
Process: metabolic process

## References
PMID 9278503, PMID 7984428, PMID 16738553, PMID 3045760, PMID 3037486, PMID 9205837

Protein: Probable inorganic polyphosphate/ATP-NAD kinase (ppnK, b2615, UniProt P0A7B3); also called Poly(P)/ATP NAD kinase